Text mining of the figure suggests these Homo sapiens genes: SERPINA3, FGG, FGB, SERPINA1, APOE, AHSG, ISG15, SCG5, CLTA, BSG, CP, FABP3, CALR, TCEAL6, ALDH9A1, TPD52, SOD1, HMOX1, S100A9, BAD, PPARG, PRDM1, DNAJB6, FN1, SLC7A11, ITGB2, ITGAM, SEC61A1, EPHX1, CTSB, OAT, PRDX1, G6PD, CTSD, GSTO1, PSMB8, PGD, GFAP, PSAT1, ASPH, ALDOC, ARHGEF3, SERPINB1, RPL18, GPX1, PPIB, NFE2L2, STAT3, RBP1, SEMA4A, ANXA1, DAB2, HSPH1, PRDX6, FLNA, HADHB, TPM4, PTBP1, UBE2L3, DYRK1A, CLIC1, UBN1, CBX3

Caption: Clustering and pathway analyses of proteins quantified in EAE and CPZ. The protein ratios relative to respective controls for EAE-16d, EAE-32d and CPZ-42d from TMT and label-free were combined prior to analyses in Perseus and IPA. (A) Unsupervised hierarchical clustering of the TMT and label-free protein ratio list (Perseus). (B,C) The significance level of regulation (IPA “p-value”) was set to 0.005 if the protein was significantly regulated with more than 1.2-fold in both TMT and label-free experiments and 0.05 if only in one experiment. Predicted activated upstream regulators, such as STAT3 and STAT4, are illustrated as networks together with associated proteins from our uploaded dataset EAE-16d (B) and CPZ-42d (C). Predicted network in IPA for CPZ-42d “Hematological disease, Immunological disease, Inflammatory disease” involving ISG15 (upregulated in CPZ-42d, in EAE-16d and EAE-32d only in TMT), SERPINA3 (upregulated in CPZ-42d only in TMT), and LGMN (highly upregulated in CPZ-42d) (D). The average log2 ratio and the “IPA p-value” from the combined TMT and label-free protein list are shown for each protein node. The proteins significantly altered with a fold change higher than 20% in both TMT and label-free were considered more significant (IPA p-value 0.005) than the proteins regulated in only one of the experiments (IPA p-value 0.05). The IPA prediction legend is shown as an insert in (B). EC extracellular space, PM plasma membrane, CP cytoplasm, N nucleus.
Paper: Cuprizone and EAE mouse frontal cortex proteomics revealed proteins altered in multiple sclerosis. Eystein Oveland, et al. Sci Rep. 2021;11:7174. PMC8010076, F2
Pathway figure: Clustering and pathway analyses of proteins quantified in EAE and CPZ
